Text mining of the figure suggests these Homo sapiens genes: PRKAR2A, PRKACA, PRKAR2B, PRKAR1B, PRKACG, PRKAR1A, PRKACB

Caption: An overview of potential drug targets in cAMP signalling pathways in trypanosomatids. Potential drug targets are highlighted as filled circles and colour coded as follows: pink, protein kinase A (PKA); red, phosphodiesterase (PDE); and dark blue, adenylyl cyclase (AC). (A) A cAMP signalling pathway in Leishmania mediates cellular adaptation and survival during hypoxia. In Leishmania major promastigotes, knockout of heme-containing AC (HemAC-Lm) under hypoxic conditions leads to increased cell death . It is unknown whether HemAC-Lm inhibition leads to cell death in mammalian-stage parasites, but it is possible that HemAC-Lm has a role in adaptation to changes in environmental oxygen in all life-cycle stages by catalysing the production of cAMP, which binds and activates PKA leading to multiple downstream effects. (B) cAMP signalling components regulate essential processes in Trypanosoma cruzi. Inhibition of PKA in epimastigotes induces cell death and is potentially implicated in immune evasion in the mammalian host by its interaction with trans-sialidases in trypomastigotes . PKA localises to both the cytosol and plasma membrane in trypomastigotes. The contractile vacuole complex (CVC) is part of the membranous spongiome network, which is essential for osmoregulation in T. cruzi. Inhibition of TcrPDEC2, which localises to the spongiome, in epimastigotes leads to dysregulation of the hyposmotic stress response , but it is unknown whether TcrPDEC2 also regulates this process in mammalian-stage parasites. (C) PDEB1 and 2 localise to the paraflagellar rod (PFR) and, when simultaneously knocked down, cell death occurs in vitro and the parasites are avirulent in mice . ESAG4 subfamily members are flagellar membrane-localised ACs that are highly expressed in bloodstream-form parasites. When the subfamily is simultaneously knocked down, cytokinesis defects occur, leading to cell death and the parasites have attenuated virulence in a mouse model .
Paper: cAMP signalling in trypanosomatids: role in pathogenesis and as a drug target. Laura Makin, et al. Trends Parasitol. 2015 Aug;31(8):373-379. PMC4534343, Figure 2
Pathway figure: An overview of potential drug targets in cAMP signalling pathways in trypanosomatids
